Organism: Homo sapiens
Source: CORUM
Cell line: K562-R, LAMA84-R, AR230-R and KCL22 cell lines; human bone marrow or peripheral blood cells
Purification: coimmunoprecipitation; western blot
Reference: PMID 37386079

Subunits (5):
- BCR (BCR activator of RhoGEF and GTPase): Breakpoint cluster region protein; 1 copies
- ABL1 (ABL proto-oncogene 1, non-receptor tyrosine kinase): Tyrosine-protein kinase ABL1; 1 copies
- MAP2K2 (mitogen-activated protein kinase kinase 2): Dual specificity mitogen-activated protein kinase kinase 2; 1 copies
- MAP2K1 (mitogen-activated protein kinase kinase 1): Dual specificity mitogen-activated protein kinase kinase 1; 1 copies
- BCR/ABL fusion: non-specific protein-tyrosine kinase; 1 copies

Complex: ABL1-BCR-(BCR-ABL fusion kinase)-MAP2K1-MAP2K2 complex
MEK1/2 regulate the activity and subcellular localization of ABL1 in Ph+ leukemic cells. They can influence not only the activity of ABL1 but also its cytoplasmic-nuclear trafficking and regulate normal BCR and ABL1 tumor-suppressor functions to dictate arsenic trioxide (ATO) response in tyrosine kinase inhibitor (TKI)-resistant Ph+ leukemia (PMID: 37386079). There exist both wild-type and mutant forms of BCR-ABL (PMID: 14559829, 15256422). As the BCR-ABL fusion kinase was not specified in the paper, the longest BCR-ABL fusion kinase was used for annotation.
Synonyms: ABL1-BCR-(BCR-ABL fusion kinase)-MAP2K1-MAP2K2 heteropentamer
Functions: protein tyrosine kinase activity; mitogen-activated protein kinase kinase binding; protein tyrosine kinase binding
Drugs: Mirdametinib is a highly specific MEK1/2 inhibitor (MEKi). Pharmacological blockade of MEK1/2 promoted dissociation of the pentameric complex consisting of MEK1/2, the fusion protein BCR-ABL1, BCR, and ABL1, leading to the rescue of the tumor suppressive properties of BCR and the nuclear translocation of ABL1(PMID: 37386079). BCR-ABL kinase domain inhibition can be used to treat chronic myeloid leukemia. The inhibitors such as imatinib, dasatinib and nilotinib are effective drugs but are resistant to some BCR-ABL mutations. The pan-BCR-ABL kinase inhibitor ponatinib exhibits potent activity against native, T315I, and all other clinically relevant mutants, and showed better inhibition than the previously known inhibitors (PMID: 24236021).
